LINC00200 (Homo sapiens): relations recorded in Comparative Toxicogenomics Database

LINC00200 is affected by aflatoxin B1 [PMID 28458013]; arsenite(3-) [PMID 23974009]; benzo[a]pyrene [PMID 27901495]; bisphenol A [PMID 31601247]; fulvestrant [PMID 31601247]; valproic acid [PMID 29154799].